The DUF1361 (DUF1361) Family (TC 9.B.286)
=========================================

Transporter Classification Database family. Class 9: Incompletely Characterized Transport Systems; subclass 9.B: Putative transport proteins.

The DUF1361 (DUF1361) Family

The members of this family are about 220 aas long and have about 6 TMSs + or - 1 TMS.